MNXR146753: Xylose isomerase

Reaction: D-glucose (MNXM1364061) = beta-D-fructose (MNXM1364098)
Mass and charge balanced.
Compounds:
- D-glucose (MNXM1364061; chebi:4167), C6H12O6, charge 0, SMILES OC[C@H]1OC(O)[C@H](O)[C@@H](O)[C@@H]1O
- beta-D-fructose (MNXM1364098; chebi:28645), C6H12O6, charge 0, SMILES OC[C@H]1O[C@](O)(CO)[C@@H](O)[C@@H]1O
EC numbers: 5.3.1.5 (xylose isomerase)

The same reaction in each source database:
- BiGG XYLI2 (Xylose isomerase): D-Fructose = D-Glucose
- VMH XYLI2: D-glucose => D-Fructose
